Pathway: L-proline biosynthesis
Organism: Yersinia pestis bv. Antiqua (strain Nepal516)

Class: Amino-acid biosynthesis

Sub-pathway: L-glutamate 5-semialdehyde from L-glutamate
Step 1 of 2: Glutamate 5-kinase, gene proB (YPN_0871), UniProt Q1CLC7, EC 2.7.2.11
  L-glutamate + ATP = L-glutamyl 5-phosphate + ADP [RHEA:14877]
  Location: Cytoplasm
  Function: Catalyzes the transfer of a phosphate group to glutamate to form L-glutamate 5-phosphate.
  Evidence for the pathway: by sequence model
Step 2 of 2: Gamma-glutamyl phosphate reductase, gene proA (YPN_0872), UniProt Q1CLC6, EC 1.2.1.41
  L-glutamate 5-semialdehyde + phosphate + NADP(+) = L-glutamyl 5-phosphate + NADPH + H(+) [RHEA:19541]
  Location: Cytoplasm
  Evidence for the pathway: by sequence model
